7,8-dihydroneopterin triphosphate biosynthesis in Mycobacterium tuberculosis (strain CDC 1551 / Oshkosh)

Class: Cofactor biosynthesis

Sub-pathway: 7,8-dihydroneopterin triphosphate from GTP
Step 1 of 1: GTP cyclohydrolase 1, gene folE (MT3713), UniProt P9WN56, EC 3.5.4.16
  GTP + H2O = 7,8-dihydroneopterin 3'-triphosphate + formate + H(+) [RHEA:17473]
